# CALM1
Organism: Homo sapiens
Protein name: Calmodulin-1

Receptors in cell-cell communication lists:
PDE1A (Dual specificity calcium/calmodulin-dependent 3',5'-cyclic nucleotide phosphodiesterase 1A): listed by CellTalkDB, Guide to Pharmacology (via LIANA), LIANA consensus, LRdb, NicheNet v1, NicheNet v2, OmniPath ligrecextra, iTALK; stimulation; PMID 23456740, 3021730, 12135876
PDE1B (Dual specificity calcium/calmodulin-dependent 3',5'-cyclic nucleotide phosphodiesterase 1B): listed by CellTalkDB, Guide to Pharmacology (via LIANA), LIANA consensus, LRdb, NicheNet v1, NicheNet v2, OmniPath ligrecextra, iTALK; stimulation; PMID 32196115, 3021730
PDE1C (Dual specificity calcium/calmodulin-dependent 3',5'-cyclic nucleotide phosphodiesterase 1C): listed by CellTalkDB, Guide to Pharmacology (via LIANA), LIANA consensus, LRdb, NicheNet v1, NicheNet v2, OmniPath ligrecextra, iTALK; stimulation; PMID 8557689, 15082510
CNGA2 (Cyclic nucleotide-gated channel alpha-2): listed by CellTalkDB, LIANA consensus, LRdb, NicheNet v1, NicheNet v2, OmniPath ligrecextra, iTALK; PMID 17032767, 12626507
MYLK (Myosin light chain kinase, smooth muscle): listed by CellTalkDB, Guide to Pharmacology (via LIANA), LRdb, NicheNet v1, NicheNet v2, OmniPath ligrecextra, iTALK; stimulation; PMID 23456740, 1519061, 7947686, 6934518, 156362, 6893940
MYLK2 (Myosin light chain kinase 2, skeletal/cardiac muscle): listed by CellTalkDB, Guide to Pharmacology (via LIANA), LRdb, NicheNet v1, NicheNet v2, OmniPath ligrecextra, iTALK; stimulation; PMID 32196115, 156362, 22908850
ADCYAP1R1 (Pituitary adenylate cyclase-activating polypeptide type I receptor): listed by CellTalkDB, LIANA consensus, LRdb, NicheNet v1, OmniPath ligrecextra, iTALK; predicted; PMID 20172594, 15670850
CALCR (Calcitonin receptor): listed by CellTalkDB, LIANA consensus, LRdb, NicheNet v1, OmniPath ligrecextra, iTALK; predicted; PMID 32196115, 15670850
CRHR1 (Corticotropin-releasing hormone receptor 1): listed by CellTalkDB, LIANA consensus, LRdb, NicheNet v1, OmniPath ligrecextra, iTALK; predicted; PMID 32196115, 15670850
FAS (Tumor necrosis factor receptor superfamily member 6): listed by CellTalkDB, LIANA consensus, LRdb, NicheNet v1, OmniPath ligrecextra, iTALK; predicted; PMID 23760276, 14594800, 17145710
GLP1R (Glucagon-like peptide 1 receptor): listed by CellTalkDB, LIANA consensus, LRdb, NicheNet v1, OmniPath ligrecextra, iTALK; predicted; PMID 32196115, 15670850
GLP2R (Glucagon-like peptide 2 receptor): listed by CellTalkDB, LIANA consensus, LRdb, NicheNet v1, OmniPath ligrecextra, iTALK; predicted; PMID 32196115, 15670850
GP6 (Platelet glycoprotein VI): listed by CellTalkDB, LIANA consensus, LRdb, NicheNet v1, OmniPath ligrecextra, iTALK; predicted; PMID 15196923
GRM4 (Metabotropic glutamate receptor 4): listed by CellTalkDB, LIANA consensus, LRdb, NicheNet v1, OmniPath ligrecextra, iTALK; predicted; PMID 32196115, 15494036
HMMR (Hyaluronan mediated motility receptor): listed by CellTalkDB, LIANA consensus, LRdb, NicheNet v1, OmniPath ligrecextra, iTALK; predicted; PMID 32196115, 10547355
HTR2C (5-hydroxytryptamine receptor 2C): listed by CellTalkDB, LIANA consensus, LRdb, NicheNet v1, OmniPath ligrecextra, iTALK; predicted; PMID 18768750
INSR (Insulin receptor): listed by CellTalkDB, LIANA consensus, LRdb, NicheNet v1, OmniPath ligrecextra, iTALK; predicted; PMID 32196115, 12153558, 8639568
OPRM1 (Mu-type opioid receptor): listed by CellTalkDB, LIANA consensus, LRdb, NicheNet v1, OmniPath ligrecextra, iTALK; predicted; PMID 11457825, 11457836
PTH2R (Parathyroid hormone 2 receptor): listed by CellTalkDB, LIANA consensus, LRdb, NicheNet v1, OmniPath ligrecextra, iTALK; predicted; PMID 32196115, 15670850
SCTR (Secretin receptor): listed by CellTalkDB, LIANA consensus, LRdb, NicheNet v1, OmniPath ligrecextra, iTALK; predicted; PMID 32196115, 15670850
VIPR1 (Vasoactive intestinal polypeptide receptor 1): listed by CellTalkDB, LIANA consensus, LRdb, NicheNet v1, OmniPath ligrecextra, iTALK; predicted; PMID 32196115, 15670850
AQP6 (Aquaporin-6): listed by CellTalkDB, LIANA consensus, LRdb, OmniPath ligrecextra, iTALK; PMID 32196115
CACNA1C (Voltage-dependent L-type calcium channel subunit alpha-1C): listed by CellTalkDB, LIANA consensus, LRdb, OmniPath ligrecextra, iTALK; PMID 30926461, 36395884, 16338416, 30348784, 16299511, 20953164, 15140941, 19279214, 32012279, 22518098, 17145710
EGFR (Epidermal growth factor receptor): listed by CellTalkDB, LRdb, NicheNet v1, OmniPath ligrecextra, iTALK; predicted; PMID 24665737, 11853560, 20029029, 24658140, 14960328, 16799092, 25402006, 23220022, 12153558, 17145710, 12359306
GRM3 (Metabotropic glutamate receptor 3): listed by CellTalkDB, LIANA consensus, LRdb, OmniPath ligrecextra, iTALK; PMID 32196115, 15494036
GRM5 (Metabotropic glutamate receptor 5): listed by CellTalkDB, LIANA consensus, LRdb, OmniPath ligrecextra, iTALK; PMID 18715999, 11953448
GRM7 (Metabotropic glutamate receptor 7): listed by CellTalkDB, LIANA consensus, LRdb, OmniPath ligrecextra, iTALK; inhibition; PMID 12021391, 11953448, 15494036, 10488094
KCNN4 (Intermediate conductance calcium-activated potassium channel protein 4): listed by CellTalkDB, LIANA consensus, LRdb, OmniPath ligrecextra, iTALK; PMID 29724949, 10026195
KCNQ1 (Potassium voltage-gated channel subfamily KQT member 1): listed by CellTalkDB, LIANA consensus, LRdb, OmniPath ligrecextra, iTALK; PMID 28575668, 31883792, 25441029, 37192161
KCNQ3 (Potassium voltage-gated channel subfamily KQT member 3): listed by CellTalkDB, LIANA consensus, LRdb, OmniPath ligrecextra, iTALK; PMID 27564677, 12032157, 12223552
KCNQ5 (Potassium voltage-gated channel subfamily KQT member 5): listed by CellTalkDB, LIANA consensus, LRdb, OmniPath ligrecextra, iTALK; PMID 29429937, 12032157
MIP (Lens fiber major intrinsic protein): listed by CellTalkDB, LIANA consensus, LRdb, OmniPath ligrecextra, iTALK; PMID 29972182, 2487274, 1790714
PTPRA (Receptor-type tyrosine-protein phosphatase alpha): listed by CellTalkDB, LIANA consensus, LRdb, OmniPath ligrecextra, iTALK; PMID 32196115, 10893241
SCN10A (Sodium channel protein type 10 subunit alpha): listed by CellTalkDB, LIANA consensus, LRdb, OmniPath ligrecextra, iTALK; PMID 32196115
SCN4A (Sodium channel protein type 4 subunit alpha): listed by CellTalkDB, LIANA consensus, LRdb, OmniPath ligrecextra, iTALK; PMID 30944319
TRPC3 (Short transient receptor potential channel 3): listed by CellTalkDB, LIANA consensus, LRdb, OmniPath ligrecextra, iTALK; inhibition; PMID 11248050, 12601176, 15104175, 18215135, 11290752
TRPC5 (Short transient receptor potential channel 5): listed by CellTalkDB, LIANA consensus, LRdb, OmniPath ligrecextra, iTALK; PMID 15987684
ADCY8 (Adenylate cyclase type 8): listed by CellTalkDB, LRdb, OmniPath ligrecextra, iTALK; stimulation; PMID 19029295, 24071896, 16258073, 10075700
SELL (L-selectin): listed by CellTalkDB, LRdb, OmniPath ligrecextra, iTALK; PMID 21664913, 22711531
ABCA1 (Phospholipid-transporting ATPase ABCA1): listed by LRdb, OmniPath ligrecextra, iTALK
AQP1 (Aquaporin-1): listed by CellTalkDB, LIANA consensus; PMID 27643892
KCNH1 (Voltage-gated delayed rectifier potassium channel KCNH1): listed by NicheNet v1, NicheNet v2
PLPP6 (Polyisoprenoid diphosphate/phosphate phosphohydrolase PLPP6): listed by LRdb, OmniPath ligrecextra
RYR2 (Ryanodine receptor 2): listed by CellTalkDB, LIANA consensus; PMID 31278385
PPAPDC2: listed by iTALK
PTH1R (Parathyroid hormone/parathyroid hormone-related peptide receptor): listed by NicheNet v1; predicted
RPSA (Small ribosomal subunit protein uS2): listed by NicheNet v1; predicted
TNFRSF1A (Tumor necrosis factor receptor superfamily member 1A): listed by NicheNet v1; predicted
TNFRSF1B (Tumor necrosis factor receptor superfamily member 1B): listed by NicheNet v1; predicted
TRAF2 (TNF receptor-associated factor 2): listed by NicheNet v1; predicted